Possible Homo sapiens genes, matched automatically to the figure's text: NR3C1, TGM2, CD4, MYC

Caption: Schematic diagram of the TGM2/NR3C1-p38 MAPK axis driving tumor progression and immune evasion in LUSC. This figure illustrates the key mechanisms of TGM2 in LUSC. The transcription factor NR3C1 binds to the promoter region of the TGM2 gene to regulate its expression. Elevated TGM2 activates the p38 MAPK signaling pathway, promoting tumor cell proliferation, metastasis, and apoptosis resistance, thereby accelerating tumor progression. Additionally, TGM2 may reshape the tumor microenvironment by modulating the p38 MAPK pathway, including shaping an immunosuppressive microenvironment, upregulating immune checkpoint molecules, promoting secretion of immunosuppressive factors, and enhancing immune evasion. This study is the first to elucidate the dual role of the NR3C1/TGM2-p38 MAPK axis in driving tumor malignancy and immune microenvironment imbalance, providing mechanistic insights that could support the future development of targeted-immunotherapy combination strategies in LUSC
Paper: TGM2 regulated by transcription factor NR3C1 drives p38 MAPK-mediated tumor progression and immune evasion in lung squamous cell carcinoma. Chunlong Lin, et al. Front Immunol. 2025;16(NA). PMC12488625, F9
Pathway figure: TGM2/NR3C1-p38 MAPK axis driving tumor progression and immune evasion in LUSC
